PathWhiz transport with no transporter recorded (Rattus norvegicus)

PE(14:1(9Z)/16:1(9Z)): Endoplasmic Reticulum Membrane => Mitochondrial membrane
PC(14:1(9Z)/16:1(9Z)): Endoplasmic Reticulum Membrane <=> Mitochondrial membrane
PE(14:1(9Z)/18:0): Mitochondrial Inner Membrane => Mitochondrial membrane
PE(14:1(9Z)/18:0): Endoplasmic Reticulum Membrane => Mitochondrial membrane
PC(14:1(9Z)/18:0): Endoplasmic Reticulum Membrane <=> Mitochondrial membrane
PE(14:1(9Z)/18:1(11Z)): Mitochondrial Inner Membrane => Mitochondrial membrane
PE(14:1(9Z)/18:1(11Z)): Endoplasmic Reticulum Membrane => Mitochondrial membrane
PC(14:1(9Z)/18:1(11Z)): Endoplasmic Reticulum Membrane <=> Mitochondrial membrane
PE(14:1(9Z)/18:1(9Z)): Mitochondrial Inner Membrane => Mitochondrial membrane
PE(14:1(9Z)/18:1(9Z)): Endoplasmic Reticulum Membrane => Mitochondrial membrane
PC(14:1(9Z)/18:1(9Z)): Endoplasmic Reticulum Membrane <=> Mitochondrial membrane
PE(14:1(9Z)/18:2(9Z,12Z)): Mitochondrial Inner Membrane => Mitochondrial membrane
PE(14:1(9Z)/18:2(9Z,12Z)): Endoplasmic Reticulum Membrane => Mitochondrial membrane
PC(14:1(9Z)/18:2(9Z,12Z)): Endoplasmic Reticulum Membrane <=> Mitochondrial membrane
PE(14:1(9Z)/18:3(6Z,9Z,12Z)): Mitochondrial Inner Membrane => Mitochondrial membrane
PE(14:1(9Z)/18:3(6Z,9Z,12Z)): Endoplasmic Reticulum Membrane => Mitochondrial membrane
PC(14:1(9Z)/18:3(6Z,9Z,12Z)): Endoplasmic Reticulum Membrane <=> Mitochondrial membrane
PE(14:1(9Z)/18:3(9Z,12Z,15Z)): Mitochondrial Inner Membrane => Mitochondrial membrane
PE(14:1(9Z)/18:3(9Z,12Z,15Z)): Endoplasmic Reticulum Membrane => Mitochondrial membrane
PC(14:1(9Z)/18:3(9Z,12Z,15Z)): Endoplasmic Reticulum Membrane <=> Mitochondrial membrane
PE(14:1(9Z)/18:4(6Z,9Z,12Z,15Z)): Mitochondrial Inner Membrane => Mitochondrial membrane
PE(14:1(9Z)/18:4(6Z,9Z,12Z,15Z)): Endoplasmic Reticulum Membrane => Mitochondrial membrane
PC(14:1(9Z)/18:4(6Z,9Z,12Z,15Z)): Endoplasmic Reticulum Membrane <=> Mitochondrial membrane
PE(14:1(9Z)/20:0): Mitochondrial Inner Membrane => Mitochondrial membrane
PE(14:1(9Z)/20:0): Endoplasmic Reticulum Membrane => Mitochondrial membrane
PC(14:1(9Z)/20:0): Endoplasmic Reticulum Membrane <=> Mitochondrial membrane
PE(14:1(9Z)/20:1(11Z)): Mitochondrial Inner Membrane => Mitochondrial membrane
PE(14:1(9Z)/20:1(11Z)): Endoplasmic Reticulum Membrane => Mitochondrial membrane
PC(14:1(9Z)/20:1(11Z)): Endoplasmic Reticulum Membrane <=> Mitochondrial membrane
PE(14:1(9Z)/20:2(11Z,14Z)): Mitochondrial Inner Membrane => Mitochondrial membrane
PE(14:1(9Z)/20:2(11Z,14Z)): Endoplasmic Reticulum Membrane => Mitochondrial membrane
PC(14:1(9Z)/20:2(11Z,14Z)): Endoplasmic Reticulum Membrane <=> Mitochondrial membrane
PE(14:1(9Z)/20:3(5Z,8Z,11Z)): Mitochondrial Inner Membrane => Mitochondrial membrane
PE(14:1(9Z)/20:3(5Z,8Z,11Z)): Endoplasmic Reticulum Membrane => Mitochondrial membrane
PC(14:1(9Z)/20:3(5Z,8Z,11Z)): Endoplasmic Reticulum Membrane <=> Mitochondrial membrane
PE(14:1(9Z)/20:3(8Z,11Z,14Z)): Mitochondrial Inner Membrane => Mitochondrial membrane
PE(14:1(9Z)/20:3(8Z,11Z,14Z)): Endoplasmic Reticulum Membrane => Mitochondrial membrane
PC(14:1(9Z)/20:3(8Z,11Z,14Z)): Endoplasmic Reticulum Membrane <=> Mitochondrial membrane
PE(14:1(9Z)/20:4(5Z,8Z,11Z,14Z)): Mitochondrial Inner Membrane => Mitochondrial membrane
PE(14:1(9Z)/20:4(5Z,8Z,11Z,14Z)): Endoplasmic Reticulum Membrane => Mitochondrial membrane
PC(14:1(9Z)/20:4(5Z,8Z,11Z,14Z)): Endoplasmic Reticulum Membrane <=> Mitochondrial membrane
PE(14:1(9Z)/20:4(8Z,11Z,14Z,17Z)): Mitochondrial Inner Membrane => Mitochondrial membrane
PE(14:1(9Z)/20:4(8Z,11Z,14Z,17Z)): Endoplasmic Reticulum Membrane => Mitochondrial membrane
PC(14:1(9Z)/20:4(8Z,11Z,14Z,17Z)): Endoplasmic Reticulum Membrane <=> Mitochondrial membrane
PE(14:1(9Z)/20:5(5Z,8Z,11Z,14Z,17Z)): Mitochondrial Inner Membrane => Mitochondrial membrane
PE(14:1(9Z)/20:5(5Z,8Z,11Z,14Z,17Z)): Endoplasmic Reticulum Membrane => Mitochondrial membrane
PC(14:1(9Z)/20:5(5Z,8Z,11Z,14Z,17Z)): Endoplasmic Reticulum Membrane <=> Mitochondrial membrane
PE(14:1(9Z)/22:0): Mitochondrial Inner Membrane => Mitochondrial membrane
PE(14:1(9Z)/22:0): Endoplasmic Reticulum Membrane => Mitochondrial membrane
PC(14:1(9Z)/22:0): Endoplasmic Reticulum Membrane <=> Mitochondrial membrane
PE(14:1(9Z)/22:1(13Z)): Mitochondrial Inner Membrane => Mitochondrial membrane
PE(14:1(9Z)/22:1(13Z)): Endoplasmic Reticulum Membrane => Mitochondrial membrane
PC(14:1(9Z)/22:1(13Z)): Endoplasmic Reticulum Membrane <=> Mitochondrial membrane
PE(14:1(9Z)/22:2(13Z,16Z)): Mitochondrial Inner Membrane => Mitochondrial membrane
PE(14:1(9Z)/22:2(13Z,16Z)): Endoplasmic Reticulum Membrane => Mitochondrial membrane
PC(14:1(9Z)/22:2(13Z,16Z)): Endoplasmic Reticulum Membrane <=> Mitochondrial membrane
PE(14:1(9Z)/22:4(7Z,10Z,13Z,16Z)): Mitochondrial Inner Membrane => Mitochondrial membrane
PE(14:1(9Z)/22:4(7Z,10Z,13Z,16Z)): Endoplasmic Reticulum Membrane => Mitochondrial membrane
PC(14:1(9Z)/22:4(7Z,10Z,13Z,16Z)): Endoplasmic Reticulum Membrane <=> Mitochondrial membrane
PE(14:1(9Z)/22:5(4Z,7Z,10Z,13Z,16Z)): Mitochondrial Inner Membrane => Mitochondrial membrane
PE(14:1(9Z)/22:5(4Z,7Z,10Z,13Z,16Z)): Endoplasmic Reticulum Membrane => Mitochondrial membrane
PC(14:1(9Z)/22:5(4Z,7Z,10Z,13Z,16Z)): Endoplasmic Reticulum Membrane <=> Mitochondrial membrane
PE(14:1(9Z)/22:5(7Z,10Z,13Z,16Z,19Z)): Mitochondrial Inner Membrane => Mitochondrial membrane
PE(14:1(9Z)/22:5(7Z,10Z,13Z,16Z,19Z)): Endoplasmic Reticulum Membrane => Mitochondrial membrane
PC(14:1(9Z)/22:5(7Z,10Z,13Z,16Z,19Z)): Endoplasmic Reticulum Membrane <=> Mitochondrial membrane
PE(14:1(9Z)/22:6(4Z,7Z,10Z,13Z,16Z,19Z)): Mitochondrial Inner Membrane => Mitochondrial membrane
PE(14:1(9Z)/22:6(4Z,7Z,10Z,13Z,16Z,19Z)): Endoplasmic Reticulum Membrane => Mitochondrial membrane
PC(14:1(9Z)/22:6(4Z,7Z,10Z,13Z,16Z,19Z)): Endoplasmic Reticulum Membrane <=> Mitochondrial membrane
PE(14:1(9Z)/24:0): Mitochondrial Inner Membrane => Mitochondrial membrane
PE(14:1(9Z)/24:0): Endoplasmic Reticulum Membrane => Mitochondrial membrane
PC(14:1(9Z)/24:0): Endoplasmic Reticulum Membrane <=> Mitochondrial membrane
PE(14:1(9Z)/24:1(15Z)): Mitochondrial Inner Membrane => Mitochondrial membrane
PE(14:1(9Z)/24:1(15Z)): Endoplasmic Reticulum Membrane => Mitochondrial membrane
PC(14:1(9Z)/24:1(15Z)): Endoplasmic Reticulum Membrane <=> Mitochondrial membrane
PE(15:0/15:0): Mitochondrial Inner Membrane => Mitochondrial membrane
PE(15:0/15:0): Endoplasmic Reticulum Membrane => Mitochondrial membrane
PC(15:0/15:0): Endoplasmic Reticulum Membrane <=> Mitochondrial membrane
PE(15:0/16:0): Mitochondrial Inner Membrane => Mitochondrial membrane
PE(15:0/16:0): Endoplasmic Reticulum Membrane => Mitochondrial membrane
PC(15:0/16:0): Endoplasmic Reticulum Membrane <=> Mitochondrial membrane
PE(15:0/16:1(9Z)): Mitochondrial Inner Membrane => Mitochondrial membrane
PE(15:0/16:1(9Z)): Endoplasmic Reticulum Membrane => Mitochondrial membrane
PC(15:0/16:1(9Z)): Endoplasmic Reticulum Membrane <=> Mitochondrial membrane
PE(15:0/18:0): Mitochondrial Inner Membrane => Mitochondrial membrane
PE(15:0/18:0): Endoplasmic Reticulum Membrane => Mitochondrial membrane
PC(15:0/18:0): Endoplasmic Reticulum Membrane <=> Mitochondrial membrane
PE(15:0/18:1(11Z)): Mitochondrial Inner Membrane => Mitochondrial membrane
PE(15:0/18:1(11Z)): Endoplasmic Reticulum Membrane => Mitochondrial membrane
PC(15:0/18:1(11Z)): Endoplasmic Reticulum Membrane <=> Mitochondrial membrane
PE(15:0/18:1(9Z)): Mitochondrial Inner Membrane => Mitochondrial membrane
PE(15:0/18:1(9Z)): Endoplasmic Reticulum Membrane => Mitochondrial membrane
PC(15:0/18:1(9Z)): Endoplasmic Reticulum Membrane <=> Mitochondrial membrane
PE(15:0/18:2(9Z,12Z)): Mitochondrial Inner Membrane => Mitochondrial membrane
PE(15:0/18:2(9Z,12Z)): Endoplasmic Reticulum Membrane => Mitochondrial membrane
PC(15:0/18:2(9Z,12Z)): Endoplasmic Reticulum Membrane <=> Mitochondrial membrane
PE(15:0/18:3(6Z,9Z,12Z)): Mitochondrial Inner Membrane => Mitochondrial membrane
PE(15:0/18:3(6Z,9Z,12Z)): Endoplasmic Reticulum Membrane => Mitochondrial membrane
PC(15:0/18:3(6Z,9Z,12Z)): Endoplasmic Reticulum Membrane <=> Mitochondrial membrane
PE(15:0/18:3(9Z,12Z,15Z)): Mitochondrial Inner Membrane => Mitochondrial membrane
PE(15:0/18:3(9Z,12Z,15Z)): Endoplasmic Reticulum Membrane => Mitochondrial membrane
PC(15:0/18:3(9Z,12Z,15Z)): Endoplasmic Reticulum Membrane <=> Mitochondrial membrane
PE(15:0/18:4(6Z,9Z,12Z,15Z)): Mitochondrial Inner Membrane => Mitochondrial membrane
PE(15:0/18:4(6Z,9Z,12Z,15Z)): Endoplasmic Reticulum Membrane => Mitochondrial membrane
PC(15:0/18:4(6Z,9Z,12Z,15Z)): Endoplasmic Reticulum Membrane <=> Mitochondrial membrane
PE(15:0/20:0): Mitochondrial Inner Membrane => Mitochondrial membrane
PE(15:0/20:0): Endoplasmic Reticulum Membrane => Mitochondrial membrane
PC(15:0/20:0): Endoplasmic Reticulum Membrane <=> Mitochondrial membrane